Pinocarveol (cpd08738) in ModelSEED biochemistry

formula C10H16O, charge 0, mass 152.0; SMILES C=C1C(O)CC2CC1C2(C)C; InChIKey LCYXQUJDODZYIJ-UHFFFAOYSA-N

KEGG C11941

Formed in:
- O2 + 2 H+ + alpha-Pinene => H2O + Pinocarveol (rxn04267, EC 1.14.-.-)
- O2 + 2 H+ + alpha-Pinene + 2 e- <=> H2O + Pinocarveol (rxn14086, EC 1.14.-.-)
- O2 + 2 H+ + (+)-alpha-Pinene + 2 e- <=> H2O + Pinocarveol (rxn15610, EC 1.14.-.-)
- O2 + 2 H+ + alpha-Pinene => H2O + Pinocarveol (rxn31510)
- O2 + 2 H+ + 2 e- + alpha-Pinene <=> H2O + Pinocarveol (rxn39712)
Consumed in:
- Pinocarveol => 2 H+ + Pinocarvone (rxn04268, EC 1.1.-.-)